Organism: Rattus norvegicus
Source: PhosphoSitePlus regulatory sites

Modified sites with a known effect (4):
- R1748 dimethylation: GCGVLLSrKRRRQHG | process: signaling pathway regulation | note: Notch signaling pathway by inducing asymmetric di-methylation | PMID 37951845
- R1750 dimethylation: GVLLSRKrRRQHGQL | process: signaling pathway regulation | note: Notch signaling pathway by inducing asymmetric di-methylation | PMID 37951845
- R1751 dimethylation: VLLSRKRrRQHGQLW | process: signaling pathway regulation | note: Notch signaling pathway by inducing asymmetric di-methylation | PMID 37951845
- R1752 dimethylation: LLSRKRRrQHGQLWF | process: signaling pathway regulation | note: Notch signaling pathway by inducing asymmetric di-methylation | PMID 37951845

Protein: Notch1 (notch receptor 1)
Protein type: Membrane protein, integral; Motility/polarity/chemotaxis; Oncoprotein; Receptor, misc.; Transcription factor
UniProt: Q07008
